Ataxia-pancytopenia syndrome
KEGG disease H02524
Category: Hematologic disease

Ataxia-pancytopenia syndrome (ATXPC) is an autosomal dominant disorder, characterized by cerebellar ataxia, variable hematologic cytopenias, and predisposition to marrow failure and myeloid leukemia, sometimes associated with monosomy 7. It has been reported that ATXPC is caused by missense mutations in SAMD9L.

## Genes
SAMD9L (sterile alpha motif domain containing 9 like)

## Classification
Human diseases in ICD-11 classification > 03 Diseases of the blood or blood-forming organs > Anaemias or other erythrocyte disorders > 3A70  Aplastic anaemia

## Cross-references
ICD-11: 3A70.0
MeSH: C563233
OMIM: 159550

## References
Chen DH et al. Ataxia-Pancytopenia Syndrome Is Caused by Missense Mutations in SAMD9L. Am J Hum Genet 98:1146-1158 (2016) doi:10.1016/j.ajhg.2016.04.009
Tesi B et al. Gain-of-function SAMD9L mutations cause a syndrome of cytopenia, immunodeficiency, MDS, and neurological symptoms. Blood 129:2266-2279 (2017) doi:10.1182/blood-2016-10-743302
Raskind WH et al. SAMD9L Ataxia-Pancytopenia Syndrome GeneReviews (1993)
